12-ethyl-71-hydroxy-8-propylbacteriochlorophyllide c (cpd31799) in ModelSEED biochemistry

formula C36H39MgN4O5, charge -1, mass 631.025; SMILES CCCC1=C(CO)C2=Cc3c(C(C)O)c(C)c4[n]3[Mg]35<-[N]2=C1C=c1c(CC)c2c([n]13)=C(CC2=O)C1=[N]->5C(=C4C)[C@@H](C)[C@@H]1CCC(=O)[O-]

MetaCyc CPD-18877

Formed in:
- H2O + S-Adenosyl-L-methionine + 12-ethyl-8-propylbacteriochlorophyllide c <=> L-Methionine + H+ + 5'-Deoxyadenosine + 12-ethyl-71-hydroxy-8-propylbacteriochlorophyllide c (rxn46222)
Consumed in:
- H2O + S-Adenosyl-L-methionine + 12-ethyl-71-hydroxy-8-propylbacteriochlorophyllide c <=> L-Methionine + H+ + 5'-Deoxyadenosine + 12-ethyl-71,71-dihydroxy-8-propylbacteriochlorophyllide c (rxn40940)